Periostin: An Emerging Molecule With a Potential Role in Spinal Degenerative Diseases
Periostin: An Emerging Molecule With a Potential Role in Spinal Degenerative Diseases. Daxue Zhu, et al. Front Med (Lausanne). 2021;8:694800. PMC8430223, F5

Pro-inflammatory cytokines induce POSTN expression, revealing the underlying mechanism of many chronic inflammatory diseases. (1) POSTN cross-talks with TNF-α or IL-1α derived from epithelial cells or inflammatory cells to induce various chemokines/inflammatory cytokines, including IL-1β, by activating the NF-κB pathway in fibroblasts; this leads to the recruitment of neutrophils and macrophages, which accelerates pulmonary fibrosis. (2) The pro-inflammatory cytokines TNF-α and IL-17 work synergistically to promote the expression of POSTN in order to induce liver inflammatory injury eventually leading to fibrosis. (3) POSTN overexpression promotes caspase 1-mediated pyroptosis by activating NLRP3 in MIRI. (4) POSTN promotes the migration and osteogenic differentiation of PDLSCs by activating the JNK signaling pathway in response to inflammatory stimuli.

Candidate Homo sapiens genes, from OCR of the figure and alias matching: TNF, POSTN, NLRP3, IL1B
